Organism: Homo sapiens

Complexes listed under this subunit:
- [this subunit] x6 [PDB; PDB:5gw1, PDB:5gw0]

Subunit: SNX16